Relations of Homo sapiens CS in Comparative Toxicogenomics Database, through Pathway Commons
Gene-to-gene relations here were derived automatically, often by joining two papers through a shared chemical. They need not mean that one gene acts on the other.

CS has its expression controlled by GBA1.
CS has its state changed by OGA.
CS is affected by 2,2',4,4'-Tetrabromodiphenyl ether [PMID 31675489]; 2,3,7,8-tetrachlorodibenzodioxine [PMID 11489354]; 2,4,6-tribromophenol [PMID 31675489]; 4,4'-sulfonyldiphenol [PMID 31121516, 34186270]; 5-methyl-4-oxido-2-pyrazin-4-iumcarboxylic acid [PMID 25352640]; Arsenic [PMID 19818359]; Bisphenol B [PMID 34186270]; Delta(9)-tetrahydrocannabinol [PMID 29691375, 31054322]; Erythropoietin [PMID 28456571]; FR900359 [PMID 37730182]; L-ascorbic acid [PMID 27385396]; N-acetyl-L-cysteine [PMID 27385396]; N-methyl-4-phenylpyridinium [PMID 24675778]; Resveratrol [PMID 23536519, 26027833]; T-2 toxin [PMID 34581912]; Trolox [PMID 27385396]; acrolein [PMID 32845096]; aflatoxin B1 [PMID 27153756]; all-trans-retinoic acid [PMID 33167477]; aristolochic acid A [PMID 31009690, 33212167]; benzo[a]pyrene [PMID 27901495]; bisphenol A [PMID 28273538, 30903817, 37567409]; bisphenol F [PMID 34186270]; butan-1-ol [PMID 29432896]; cadmium dichloride [PMID 24527689].
CS is affected by cisplatin [PMID 27594783]; cobalt dichloride [PMID 19320972]; dexamethasone [PMID 25047013]; dicrotophos [PMID 28302478]; dimethyl sulfoxide [PMID 27385396]; dopamine [PMID 24675778]; doxorubicin [PMID 26873546, 28456571, 29729358, 29803840]; ebselen [PMID 27385396]; enzyme inhibitor [PMID 23301498]; ethanol [PMID 27385396]; ivermectin [PMID 32959892]; ochratoxin A [PMID 26861962]; ozone [PMID 32845096]; perfluorooctanoic acid [PMID 26879310]; ribonucleotide; thimerosal [PMID 27188386]; triclosan [PMID 31714634]; valproic acid [PMID 23179753]; zidovudine [PMID 1892364, 20032539].